One-carbon metabolism
Organism: Rattus norvegicus. WikiPathways WP1292.
This pathway was inferred from Homo sapiens pathway WP241(r21183)] with a 94% conversion rate.
Classified as: folate mediated one-carbon metabolic pathway

This one-carbon metabolism pathway is centered around folate. Folate has two key carbon-carbon double bonds. Saturating one of them yields dihydrofolate (DHF) and adding an additional molecule of hydrogen across the second yields tetrahydrofolate (THF). Folates serve as donors of single carbons in any one of three oxidation states: 5-methyl-THF (CH3THF; reduced), 5,10 methylene-THF (CH2THF; intermediate) and 10-formyl-THF (CHOTHF; oxidized). The single carbon donor CH3THF is used to convert homocysteine into methionine which can then be used to methylate DNA, the donor CH2THF is used (along with a molecule of hydrogen at the site of one of the double bonds) to convert dUMP (deoxyuridylate) into dTMP (thymidylate) and the donor CHOTHF is used to set up ring closure reactions in de novo purine synthesis. CH3THF is the primary methyl-group donor for processes such as DNA methylation reactions. Purines are used both in RNA synthesis and in DNA synthesis and dTMP is synthesized srtictly for DNA synthesis, be it for DNA repair or DNA replication.
The folate pathway is central to any study related to DNA methylation, dTMP synthesis or purine synthesis.

Differential methylation (e.g. hypermethylation of tumor suppressors) as well as disturbances in nucleotide synthesis and repair, are associated with several forms of cancer. There are also indications that hypermethylation is involved in the progression of adenomas to cancer.

How the pathway is wired (the order is not curated; it follows the arrows of the diagram):
1. Polyglutamate -> Monoglutamate (inhibited by alcohol; with FOLH1)
2. Monoglutamate -> Dihydrofolate (with Dhfr)
3. Monoglutamate -> Tetrahydrofolate (with Dhfr)
4. Dihydrofolate -> Tetrahydrofolate (with Dhfr)
5. Tetrahydrofolate -> 5,10-Methylene Tetrahydrofolate (with (Amt, Shmt1, Shmt2))
6. Tetrahydrofolate -> 5-Formimino Tetrahydrafolate (with Ftcd)
7. Tetrahydrofolate -> 10-Formyl Tetrahydrofolate (with (Mtfmt, Mthfd1l, ALDH1L1, Mthfd1, Atic, Gart))
8. Tetrahydrofolate -> 5-Formyl Tetrahydrafolate (with Ftcd)
9. 5,10-Methylene Tetrahydrofolate -> Dihydrofolate (with Tyms)
10. 5,10-Methylene Tetrahydrofolate -> 5-Methyl Tetrahydrofolate (with Mthfr)
11. 5-Methyl Tetrahydrofolate -> Tetrahydrofolate (with (Mtr, Mtrr))
12. 5-Formimino Tetrahydrafolate -> 5,10-Methenyl Tetrahydrofolate (with Ftcd)
13. 5,10-Methenyl Tetrahydrofolate -> Tetrahydrofolate (with Gart)
14. 5,10-Methenyl Tetrahydrofolate -> 5,10-Methylene Tetrahydrofolate (with Mthfd1)
15. 5,10-Methenyl Tetrahydrofolate -> 5-Formyl Tetrahydrafolate (with Amt)
16. 5-Formyl Tetrahydrafolate -> 5,10-Methenyl Tetrahydrofolate (with Mthfs)
17. 10-Formyl Tetrahydrofolate -> 5,10-Methenyl Tetrahydrofolate (with (Mthfd2, Mthfd1, Mthfd1l))
18. Glycine -> Serine
19. Cobalamin -> Methyl-cobalamin (with Tcn2)
20. Deoxyuridine monophosphate -> Deoxythymidine monophosphate (with Tyms)
21. Deoxythymidine monophosphate -> Thymidylate Synthesis and DNA repair (dashed line)
22. DNA -> DNA 5-methylcytosine (with (Dnmt1, Dnmt3b, Dnmt3a))
23. Betaine -> Homocysteine (with Bhmt)
24. Homocysteine -> Methionine (with (Mtr, Mtrr))
25. Methionine -> S-Adenosylmethionine (with (Mat1a, Mat2b))
26. S-Adenosylmethionine -> S-adenosylhomocysteine (with (Dnmt1, Dnmt3b, Dnmt3a))
27. S-adenosylhomocysteine -> Homocysteine (with (Ahcyl2, Ahcy))

Also drawn, without a connecting line: vitamin B6; vitamin B2

Members (27): Mat1a, Bhmt, Mthfs, Dhfr, Mthfd2, Mthfd1, Mthfd1l, Folh1, Mtfmt, Dnmt1, Mtr, Mthfr, Ftcd, Dnmt3b, Ahcyl2, Aldh1l1, Amt, Mtrr, Mat2b, Shmt1, Tyms, Gart, Shmt2, Dnmt3a, Atic, Ahcy, Tcn2

Compounds: 5-Formyl Tetrahydrafolate, Deoxyuridine monophosphate, DNA 5-methylcytosine, Serine, Deoxythymidine monophosphate, vitamin B6, vitamin B2, 5-Formimino Tetrahydrafolate, Glycine, Tetrahydrofolate, Methyl-cobalamin, 5-Methyl Tetrahydrofolate, Cobalamin, Betaine, 10-Formyl Tetrahydrofolate, 5,10-Methenyl Tetrahydrofolate, Monoglutamate, Dihydrofolate, 5,10-Methylene Tetrahydrofolate, Methionine, S-adenosylhomocysteine, S-Adenosylmethionine, alcohol, Homocysteine, Polyglutamate

Notes on components:
- Mat1a: KEGG Database Methionine metabolism - Homo sapiens (human)
- Mthfs: KEGG database: One carbon pool by folate - Homo sapiens (human)
- Dhfr: KEGG database: One carbon pool by folate - Homo sapiens (human)
- Mthfd2: KEGG database: One carbon pool by folate - Homo sapiens (human)
- Mthfd1l: KEGG database: One carbon pool by folate - Homo sapiens (human)
- Mtfmt: KEGG database: One carbon pool by folate - Homo sapiens (human)
- Ftcd: KEGG database: One carbon pool by folate - Homo sapiens (human)
- Dnmt3b: KEGG database: Methionine metabolism - Homo sapiens (human)
- Ahcyl2: KEGG Database Methionine metabolism - Homo sapiens (human)
- Amt: KEGG database: One carbon pool by folate - Homo sapiens (human)
- Mat2b: KEGG Database Methionine metabolism - Homo sapiens (human)
- Tyms: KEGG database: One carbon pool by folate - Homo sapiens (human)
- Shmt2: KEGG database: One carbon pool by folate - Homo sapiens (human)
- Dnmt3a: KEGG Database Methionine metabolism - Homo sapiens (human)
- Ahcy: KEGG Database Methionine metabolism - Homo sapiens (human)
Literature for components:
- Bhmt: PMID 17389618
- Tetrahydrofolate: PMID 17389618
- 5-Methyl Tetrahydrofolate: PMID 17389618
- Mthfd1: PMID 17389618
- FOLH1: PMID 17389618
- Betaine: PMID 17389618
- Dnmt1: PMID 17389618
- 10-Formyl Tetrahydrofolate: PMID 17389618
- Mtr: PMID 17389618
- 5,10-Methenyl Tetrahydrofolate: PMID 17389618
- Mthfr: PMID 17389618
- ALDH1L1: PMID 17389618
- Mtrr: PMID 17389618
- Monoglutamate: PMID 17389618
- Dihydrofolate: PMID 17389618
- 5,10-Methylene Tetrahydrofolate: PMID 17389618
- Methionine: PMID 17389618
- Shmt1: PMID 17389618
- S-adenosylhomocysteine: PMID 17389618
- S-Adenosylmethionine: PMID 17389618
- Gart: PMID 17389618
- Atic: PMID 17389618
- Homocysteine: PMID 17389618
- Tcn2: PMID 17389618
- Polyglutamate: PMID 17389618
References:
- Hazra A et al. (2007) Twenty-four non-synonymous polymorphisms in the one-carbon metabolic pathway and riskof colorectal adenoma in the Nurses' Health Study. Carcinogenesis. PMID 17389618